DAB2-EFNB2-F2RL2-GNAI1-GNAI3-KDR complex
Homo sapiens, CORUM

VEGF-induced VEGFR2 endocytosis is an indispensable step for VEGF-induced signaling activation. Upon VEGF treatment, VEGFR2 forms a endocytosis complex with Ephrin-B2, clathrin-associated protein disabled 2 (Dab2), the cell polarity regulator PAR-3, and both G proteins (Galphai1 and Galphai3), resulting in VEGFR2 endocytosis. Knockdown of both Galphai1 and Galphai3 disrupted VEGFR2-Ephrin-B2-Dab2-PAR-3 complex formation and VEGF-induced VEGFR2 endocytosis. Complex formation and endocytosis is also blocked in Galphai1/Galphai3 double KO mice.

Synonyms: VEGFR2-Ephrin-B2-DAB2-PAR-3-Galphai1-Galphai3 complex
Functions: G protein-coupled receptor signaling pathway; regulation of cell migration; regulation of vascular endothelial growth factor receptor signaling pathway; cellular response to vascular endothelial growth factor stimulus; vascular endothelial growth factor binding; regulation of angiogenesis
Cell line: HUVECs, VEGF-treated
Purification: coimmunoprecipitation
Reference: PMID 30279732

Subunits (6):
- EFNB2 (ephrin B2): Ephrin-B2
- DAB2 (DAB adaptor protein 2): Disabled homolog 2
- GNAI3 (G protein subunit alpha i3): Guanine nucleotide-binding protein G(i) subunit alpha-3
- GNAI1 (G protein subunit alpha i1): Guanine nucleotide-binding protein G(i) subunit alpha-1
- F2RL2 (coagulation factor II thrombin receptor like 2): Proteinase-activated receptor 3
- KDR (kinase insert domain receptor): Vascular endothelial growth factor receptor 2
